Putative regulatory mechanism of SPI on biosynthesis of MPs and MK
Transcriptomic and Metabolomic Analyses of Soybean Protein Isolate on Monascus Pigments and Monacolin K Production. Xueling Qin, et al. J Fungi (Basel). 2024 Jul;10(7). PMC11277953, F7

Putative regulatory mechanism of SPI on biosynthesis of MPs and MK. EMP—Embden–Meyerhof pathway; PP—pentose phosphate pathway; PEP—pyruvate metabolism; FAD—fatty acid degradation; AAM—amino acid metabolism; TCA—tricarboxylic acid cycle. Different colors in the figure represent different metabolic pathways, and italics represent genes. Amino acids are represented by abbreviations. Asp: Aspartate, Phe: Phenylalanine, Ile: Isoleucine, Met: Methionine, Val: Valine, Glu: Glutamate, His: Histidine, Leu: leucine, Trp: Tryptophan

Automatic matches of the figure's words to Homo sapiens gene names (unchecked): MAEA, HK1, GCK, HK2, HK3, FBXO38, PAEP, PREP, PTPN22, BRCA2, FANCD2, PSEN1, IK, DYRK3
